EC 3.1.11.3: exodeoxyribonuclease (lambda-induced) (BRENDA) (part 1 of 2)
Reaction: exonucleolytic cleavage in the 5'- to 3'-direction to yield nucleoside 5'-phosphates
Class: Hydrolases > Acting on ester bonds > Exodeoxyribonucleases producing 5′-phosphomonoesters
Synonyms: phage lambda-induced exonuclease, lambda exonuclease, EC 3.1.4.28, exonuclease, 5'exonuclease, lambda exo, lambda-exonuclease, lambda-exo

Protein in Lambdavirus lambda: studied in [Pierce 1993, Lehman 1971, Mitsis 1999, Sriprakash 1975, Cassuto 1971, Little 1967a, Little 1967b, Carter 1971, Rudd 1997, Kovall 1998, Kang 2010, Zhang 2011, Yuan 2014, Oliver-Calixte 2014]; multiple mutant phage strain SG5519; redA and redB mutants; defective lambda mutant T11 [Little 1981]; redA and redB mutants; mutants with increased thermostability [Radding 1970]; phage 80 [Radding 1967]; exo (P03697) [Kim 2007, Cui 2018, Wu 2015, Foulk 2015]
Reaction and mechanism in Lambdavirus lambda: exonucleolytic cleavage in the 5'- to 3'-direction to yield nucleoside 5'-phosphates (lambda exonuclease uses a classic two-metal mechanism) [Zhang 2011]
Natural substrates and products in Lambdavirus lambda: double-stranded DNA + H2O -> single-stranded DNA + 5'-phospho-2'-deoxynucleotides [Lehman 1971, Little 1981, Sriprakash 1975, Cassuto 1971, Radding 1970, Little 1967a, Little 1967b, Radding 1967, Carter 1971]; single-stranded DNA + H2O -> 5'-phosphomononucleotides (at single-stranded DNA branches) [Sriprakash 1975, Cassuto 1971]; single-stranded DNA + H2O -> 5'-phosphomononucleotides [Carter 1971]; G-quadruplexes are resistant to lambda-exo digestion [Foulk 2015]
Substrates and products in Lambdavirus lambda: double-stranded DNA + H2O -> single-stranded DNA + 5'-phospho-2'-deoxynucleotides (exonucleolytic cleavage in the 5'- to 3'-direction to yield 5'-phosphomononucleotides) [Lehman 1971, Little 1981]; double-stranded DNA + H2O -> single-stranded DNA + 5'-phospho-2'-deoxynucleotides (possess "red" recombination system) [Lehman 1971, Little 1981]; double-stranded DNA + H2O -> single-stranded DNA + 5'-phospho-2'-deoxynucleotides (shows strong preference for termini bearing 5'-phosphoryl groups) [Lehman 1971, Little 1981]; double-stranded DNA + H2O -> single-stranded DNA + 5'-phospho-2'-deoxynucleotides (no attack at single-stranded breaks within DNA-duplex) [Lehman 1971, Little 1981, Carter 1971]; double-stranded DNA + H2O -> single-stranded DNA + 5'-phospho-2'-deoxynucleotides (degrades double-stranded native DNA) [Lehman 1971, Little 1981]; oligonucleotides + H2O -> 5'-phosphomononucleotides (strong preference for relatively short chain oligonucleotides) [Lehman 1971, Little 1981]; DNA + H2O -> ? [Mitsis 1999]; double-stranded DNA + H2O -> single-stranded DNA + 5'-phospho-2'-deoxynucleotides [Mitsis 1999, Rudd 1997]; double-stranded DNA + H2O -> single-stranded DNA + 5'-phospho-2'-deoxynucleotides (high processivity) [Little 1981]; double-stranded DNA + H2O -> single-stranded DNA + 5'-phospho-2'-deoxynucleotides (degrades native DNA 100 times faster than long single-stranded DNA or oligonucleotides) [Little 1981, Sriprakash 1975, Little 1967b]; double-stranded DNA + H2O -> single-stranded DNA + 5'-phospho-2'-deoxynucleotides (preference for a 5'-phosphoryl group over a 5'-hydroxyl group) [Little 1981]; oligonucleotides + H2O -> 5'-phosphomononucleotides (low rate) [Little 1981]; single-stranded DNA + H2O -> 5'-phosphomononucleotides (degrades the 5'-terminated strand at a single-stranded branch) [Sriprakash 1975, Cassuto 1971]; single-stranded DNA + H2O -> 5'-phosphomononucleotides (rate of digestion and binding is inversely related to the chain lenght) [Sriprakash 1975]; single-stranded DNA + H2O -> 5'-phosphomononucleotides (digestion not processively) [Sriprakash 1975]; single-stranded DNA + H2O -> 5'-phosphomononucleotides (binds to circular or linear single-stranded DNA) [Sriprakash 1975]; single-stranded DNA + H2O -> 5'-phosphomononucleotides (mechanism for stimulation of recombination) [Cassuto 1971]; double-stranded DNA + H2O -> single-stranded DNA + 5'-phospho-2'-deoxynucleotides (no activity on denatured DNA or RNA) [Little 1967b]
Substrates and products in Lambdavirus lambda: for enzyme digestion of single DNA molecules, individual lambda-DNA molecules labeled with the fluorescent dye, YOYO-1, are stretched in a laminar flow stream and immobilized on a bare fused-silica prism surface based on hydrophobic and electrostatic interactions. Enzyme digestion is initiated by the influx of lambda-exonuclease enzyme via capillary force, method evaluation, overview. Progression of single-DNA digestion by lambda-exonuclease enzyme based on the decrease in the length of the DNA molecule at a dye:bp ratio of 1:5 [Kang 2010]; the enzyme unwinds the DNA prior to cleavage, such that two nucleotides of the 5'-ended strand insert into the active site of one subunit of the trimer, while the 3'-ended strand passes through the central channel to emerge out the back of the trimer. Unwinding of the DNA is facilitated by several apolar residues, including Leu78, that wedge into the base pairs at the single/double-strand junction to form favorable hydrophobic interactions. The terminal 5' phosphate of the DNA binds to a positively charged pocket buried at the end of the active site, while the scissile phosphate bridges two active site Mg2+ ions, mechanism of progressivity, structure-activity analysis, overview [Zhang 2011]; an ultrasensitive electrochemical biosensor for polynucleotide kinase assay based on gold nanoparticle-mediated lambda exonuclease cleavage-induced signal amplification is constructed. The presence of polynucleotide kinase (PNK) induces the phosphorylation of the strand 2-strand 1 hybrid and the subsequent cleavage of double-stranded DNA (dsDNA) by lambda exonuclease, resulting in the release of AuNP-strand 2 conjugates and [Ru(NH3)6]3+ from the gold electrode surface and consequently the decrease of electrochemical signal [Cui 2018]; ATGTGTCTGTGVAGACGAGAGTAAG + H2O -> ? (a target sequence) [Wu 2015]; GTGTCTGTGVAGACGAGAGTAAG + H2O -> ? (a target sequence) [Wu 2015]; GTTTTAAATTATGGAGTATGTCAVTGTGGAGACGAGAGTAAG + H2O -> ? (a target sequence) [Wu 2015]; GTTTTAAATTATGGAGTATGTGAVTGTGGAGACGAGAGTAAG + H2O -> ? (a target sequence) [Wu 2015]; GTTTTAAATTATGGAGTATGTGTCTGTGCAVACGAGAGTAAG + H2O -> ? (a target sequence) [Wu 2015]; GTTTTAAATTATGGAGTATGTGTCTGTGGAVACGAGAGTAAG + H2O -> ? (a target sequence) [Wu 2015]; GTTTTAAATTATGGAGTATGTGTCTGTGVAGACGAGAGTAAG + H2O -> ? (a target sequence) [Wu 2015]; sensitive discrimination of stable mismatched base pairs by an abasic site modified fluorescent probe and lambda exonuclease, substrate is target ssDNA with diverse DNA sequences, overview. Substrate specificity for base positions, discrimination factors of C:C type mismatched probe/target duplex, discrimination factors (DF) for duplexes containing different types of mismatched base pairs at position +I by using the abasic site modified probe in the absence and presence of different blocker strands, tested blocker sequences for the targets and type of mismatched base pair, overview [Wu 2015]
Substrates and products in Lambdavirus lambda: PO4-TAT(-FAM)CCACAGACACATACTCCA-BHQ1 + H2O -> ? (a probe sequence) [Wu 2015]; PO4-TCTCCACAYT(-FAM)CACATACTCCA-BHQ1 + H2O -> ? (a probe sequence, Y = tetrahydrofuran abasic site) [Wu 2015]; PO4-TUT(-FAM)ACACAGACACATACTCCA-BHQ1 + H2O -> ? (a probe sequence) [Wu 2015]; PO4-TUT(-FAM)TCACAGACACATACTCCA-BHQ1 + H2O -> ? (a probe sequence) [Wu 2015]; PO4-TXT(-FAM)TCACAGACACATACTCCA-BHQ1 + H2O -> ? (a probe sequence, X = natural abasic site generated by UDG) [Wu 2015]; PO4-TYT(-FAM)ACACAGACACATACTCCA-BHQ1 + H2O -> ? (a probe sequence, Y = tetrahydrofuran abasic site) [Wu 2015]; PO4-TYT(-FAM)CCACAGACACATACTCCA-BHQ1 + H2O -> ? (a probe sequence, Y = tetrahydrofuran abasic site) [Wu 2015]; PO4-TYT(-FAM)TCACAGACACATACTCCA-BHQ1 + H2O -> ? (a probe sequence, Y = tetrahydrofuran abasic site) [Wu 2015]; PO4-TYTCCACAGACACAT(-FAM)ACTCCATAATTTAA-BHQ1 + H2O -> ? (a probe sequence, Y = tetrahydrofuran abasic site) [Wu 2015]; TATGTGTCTGTGVAGACGAGAGTAAG + H2O -> ? (a target sequence) [Wu 2015]; TGTGTCTGTGVAGACGAGAGTAAG + H2O -> ? (a target sequence) [Wu 2015]; analysis of the ability of enzyme lambda-exo to efficiently digest G4 structures by digesting a plasmid derived from the human MYC locus (from MCF-7 breast cancer cells) that contains a well-characterized G4 motif, overview. Genome-wide biases of lambda-exo are profiled by sequencing the DNA remaining after lambda-exo digestion of sonicated genomic DNA (gDNA) from nonreplicating G0 MCF7 cells (LexoG0). The enzyme does not efficiently digest G-quadruplex (G4) structures in a plasmid. And enzyme lambda-exo digestion of nonreplicating genomic DNA (LexoG0) enriches GC-rich DNA and G4 motifs genome-wide [Foulk 2015]
Cofactors in Lambdavirus lambda: ATP [Cui 2018, Wu 2015]
Metals and ions in Lambdavirus lambda: Mg2+ (required) [Little 1967a, Cui 2018]; Mn2+ (divalent cation: Mn2+ or Mg2+ required) [Little 1967a]; Mg2+ (activates) [Kang 2010]; Mg2+ (dependent on) [Zhang 2011]; Mg2+ [Wu 2015]
Inhibitors (-) in Lambdavirus lambda: KCl (31% inhibition at 50 mM) [Little 1967a]; NaCl (82% inhibition at 50 mM) [Little 1967a]; p-chloromercuribenzoate [Little 1967a]; high pressure (hydrostatic pressure controles activity) [Rudd 1997]
KM in Lambdavirus lambda: 0.0000018 mM for DNA (5'-OH blunt end double-stranded DNA) [Mitsis 1999]
kcat in Lambdavirus lambda: 6 s-1 for Double-stranded DNA (at 20°C and pH 7.5) [Cassuto 1971]; 11.7 s-1 for Double-stranded DNA (at 37°C and pH 7.5) [Cassuto 1971]
Function in Lambdavirus lambda: physiological function (lambda exonuclease is an ATP-independent, but Mg2+-dependent enzyme that binds to dsDNA ends and processively digests the 5'-ended strand to form 5' mononucleotides and a long 3'-ended ssDNA tail) [Zhang 2011]; physiological function (analysis of intrinsic biases of lambda exonuclease in nascent strand sequencing reveals phasing between nucleosomes and G-quadruplex motifs around a subset of human replication origins) [Foulk 2015]
Variants in Lambdavirus lambda: D119A (site-directed mutagenesis, inactive mutant) [Zhang 2011]; E85A (site-directed mutagenesis, almost inactive mutant) [Zhang 2011]; K131A (site-directed mutagenesis, inactive mutant) [Zhang 2011]; K49A (site-directed mutagenesis, the mutant shows activity similar to the wild-type enzyme) [Zhang 2011]; K76A (site-directed mutagenesis, the mutant shows activity similar to the wild-type enzyme) [Zhang 2011]; L78A (site-directed mutagenesis, the mutant shows a significantly diminished level of activity compared to the wild-type enzyme) [Zhang 2011]; M53A (site-directed mutagenesis, the mutant shows activity similar to the wild-type enzyme) [Zhang 2011]; R137A (site-directed mutagenesis, inactive mutant) [Zhang 2011]; R28A (site-directed mutagenesis, mutation of a residue that contact the 5' phosphate of the DNA, inactive mutant) [Zhang 2011]; R45A (site-directed mutagenesis, inactive mutant) [Zhang 2011]; W24A (site-directed mutagenesis, mutation of a residue that contact the 5' phosphate of the DNA, almost inactive mutant) [Zhang 2011]
Subunits in Lambdavirus lambda: dimer (alpha,beta, 1 * 24000 + 1 * 28000, exonuclease and beta protein as subunits, SDS-PAGE at the presence of urea) [Carter 1971]; trimer (crystal structure) [Kovall 1998]
Molecular weight in Lambdavirus lambda: 24000 Da (gene sequence) [Mitsis 1999]; 24000 Da (gel fitration, SDS-PAGE) [Carter 1971]; 28000 Da (alpha,beta, 1 * 24000 + 1 * 28000, exonuclease and beta protein as subunits, SDS-PAGE at the presence of urea) [Carter 1971]
pH optimum in Lambdavirus lambda: 9.2-9.5 [Little 1967a]; 9.4 (assay at) [Kang 2010, Cui 2018, Wu 2015, Foulk 2015]
pH range in Lambdavirus lambda: 7-10.2 (pH 7.0: 16%, 8.0: 35%, pH 10.0: 35%, 10.2: 8% of maximal activity) [Little 1967a]; 7.5 (no activity at DNA nicks) [Carter 1971]; 9.6 (no activity at DNA nicks) [Carter 1971]
Temperature optimum in Lambdavirus lambda: 37 °C (assay at) [Kang 2010]; 25 °C (assay at) [Cui 2018, Wu 2015, Foulk 2015]
Thermal stability in Lambdavirus lambda: 60 °C (complete inactivation after 5 min without substrate) [Little 1967a]; 70 °C (30 min, pH 9.4, inactivation) [Foulk 2015]
Stability in Lambdavirus lambda: repeated freezing and thawing causes loss of activity [Little 1967a]
Storage in Lambdavirus lambda: -20°C, in solution, 1 year, 10% loss of activity [Little 1967a]; 0°C, in solution, 2 months, little loss of activity [Little 1967a]
Crystal structure in Lambdavirus lambda: by ammonium sulfate precepitation [Little 1967a]
Purification in Lambdavirus lambda: lambda mutant T11 overexpress the enzyme [Little 1981]; multiple mutant phage strain SG5519 as source of the enzyme [Little 1981]; subfractions upon gradient chromatography: IVa, IVb, phage-lambda induced enzyme [Little 1967a]; to homogeneity [Little 1967a]; crosses of phage 80 and lambda [Radding 1967]
Application in Lambdavirus lambda: analysis (use as reagent restriction mapping and substrate preparation) [Pierce 1993, Little 1981]; analysis (for studies of genetic recombination) [Little 1981, Radding 1970, Radding 1967]; analysis (use as reagent for determination of secondary structures at DNA termini) [Little 1981]; analysis (ultiplexed single-molecule assay for enzymatic activity on flow-stretched DNA can be applied to lambda exonuclease) [Kim 2007]; analysis (simple and homogeneous microRNA assay by integration of ligase chain reaction and lambda exonuclease-assisted cationic conjugated polymer biosensing. Ligase chain reaction is utilized for exponential amplification of microRNA, and lambda exonuclease is introduced to degrade excess fluorescein-labeled probes in ligase chain reaction for eliminating background signal. The method is sensitive enough to detect 0.1 fM target microRNA and specific to discriminate one-base difference of microRNAs) [Yuan 2014]; synthesis (solid-phase digestion of dsDNAs using immobilization of lambda exonuclease onto poly(methylmethacrylate) micropillars populated within a microfluidic device for the on-chip digestion. The efficiency for the catalysis of dsDNA digestion using lamba-exonuclease, including its processivity and reaction rate, are higher when the enzyme is attached to a solid support compared to the free solution digestion. A clipping rate of 1000 nucleotides per s can be obtained for the digestion of lambda-DNA (48.5 kbp) by lambda-exonuclease) [Oliver-Calixte 2014]; analysis (an ultrasensitive electrochemical biosensor for polynucleotide kinase assay based on gold nanoparticle-mediated lambda exonuclease cleavage-induced signal amplification is constructed. The presence of polynucleotide kinase (PNK) induces the phosphorylation of the strand 2-strand 1 hybrid and the subsequent cleavage of double-stranded DNA (dsDNA) by lambda exonuclease, resulting in the release of AuNP-strand 2 conjugates and [Ru(NH3)6]3+ from the gold electrode surface and consequently the decrease of electrochemical signal. The PNK activity can be simply monitored by the measurement of [Ru(NH3)6]3+ peak current signal. This assay is very sensitive with a very low detection limit and exhibits a large dynamic range from 0.001 to 10 U/ml. The method can be used to screen the PNK inhibitors, and it shows excellent performance in real sample analysis, thus holding great potential for further applications in biological researches and clinic diagnosis) [Cui 2018]
Application in Lambdavirus lambda: molecular biology (nascent strand sequencing (NS-seq) is used to discover DNA replication origins genome-wide, allowing identification of features for their specification. NS-seq depends on the ability of lambda exonuclease (lambda-exo) to efficiently digest parental DNA while leaving RNA-primer protected nascent strands intact. LexoG0 data to control for nascent strand-independent lambda-exo biases in NSseq and validated this approach at the rDNA locus. Possible increase of both sensitivity and specificity of NS-seq, overview) [Foulk 2015]
Names used in Lambdavirus lambda: phage lambda-induced exonuclease [Lehman 1971]; lambda exonuclease [Kim 2007, Zhang 2011, Cui 2018, Wu 2015, Foulk 2015]; lambda-exonuclease [Kang 2010]; lambda-exo [Wu 2015, Foulk 2015]

Protein in Escherichia coli: Escherichia coli infected with phage lambda only [Pierce 1993, Lehman 1971, Mitsis 1999, Little 1981, Kerr 1972, Sriprakash 1975, Cassuto 1971, Radding 1970, Little 1967a, Little 1967b, Radding 1967, Carter 1971, Kovall 1998]; recB gene; Escherichia coli infected with phage lambda only [Rudd 1997]; studied in [Balagurumoorthy 2008, Song 2009]
Natural substrates and products in Escherichia coli: double-stranded DNA + H2O -> single-stranded DNA + 5'-phospho-2'-deoxynucleotides [Lehman 1971, Little 1981, Kerr 1972, Sriprakash 1975, Cassuto 1971, Radding 1970, Little 1967a, Little 1967b, Radding 1967, Carter 1971]; single-stranded DNA + H2O -> 5'-phosphomononucleotides (at single-stranded DNA branches) [Sriprakash 1975, Cassuto 1971]; single-stranded DNA + H2O -> 5'-phosphomononucleotides [Carter 1971]
Substrates and products in Escherichia coli: double-stranded DNA + H2O -> single-stranded DNA + 5'-phospho-2'-deoxynucleotides (exonucleolytic cleavage in the 5'- to 3'-direction to yield 5'-phosphomononucleotides) [Lehman 1971, Little 1981]; double-stranded DNA + H2O -> single-stranded DNA + 5'-phospho-2'-deoxynucleotides (possess "red" recombination system) [Lehman 1971, Little 1981]; double-stranded DNA + H2O -> single-stranded DNA + 5'-phospho-2'-deoxynucleotides (shows strong preference for termini bearing 5'-phosphoryl groups) [Lehman 1971, Little 1981]; double-stranded DNA + H2O -> single-stranded DNA + 5'-phospho-2'-deoxynucleotides (no attack at single-stranded breaks within DNA-duplex) [Lehman 1971, Little 1981, Carter 1971]; double-stranded DNA + H2O -> single-stranded DNA + 5'-phospho-2'-deoxynucleotides (degrades double-stranded native DNA) [Lehman 1971, Little 1981, Kerr 1972]; oligonucleotides + H2O -> 5'-phosphomononucleotides (strong preference for relatively short chain oligonucleotides) [Lehman 1971, Little 1981]; DNA + H2O -> ? [Mitsis 1999]; double-stranded DNA + H2O -> single-stranded DNA + 5'-phospho-2'-deoxynucleotides [Mitsis 1999, Rudd 1997]; double-stranded DNA + H2O -> single-stranded DNA + 5'-phospho-2'-deoxynucleotides (high processivity) [Little 1981]; double-stranded DNA + H2O -> single-stranded DNA + 5'-phospho-2'-deoxynucleotides (degrades native DNA 100 times faster than long single-stranded DNA or oligonucleotides) [Little 1981, Sriprakash 1975, Little 1967b]; double-stranded DNA + H2O -> single-stranded DNA + 5'-phospho-2'-deoxynucleotides (preference for a 5'-phosphoryl group over a 5'-hydroxyl group) [Little 1981]; oligonucleotides + H2O -> 5'-phosphomononucleotides (low rate) [Little 1981]; double-stranded DNA + H2O -> single-stranded DNA + 5'-phospho-2'-deoxynucleotides (degradation also at single-stranded breaks within DNA-duplex) [Kerr 1972]; single-stranded DNA + H2O -> 5'-phosphomononucleotides (degrades the 5'-terminated strand at a single-stranded branch) [Sriprakash 1975, Cassuto 1971]; single-stranded DNA + H2O -> 5'-phosphomononucleotides (rate of digestion and binding is inversely related to the chain lenght) [Sriprakash 1975]; single-stranded DNA + H2O -> 5'-phosphomononucleotides (digestion not processively) [Sriprakash 1975]; single-stranded DNA + H2O -> 5'-phosphomononucleotides (mechanism for stimulation of recombination) [Cassuto 1971]; double-stranded DNA + H2O -> single-stranded DNA + 5'-phospho-2'-deoxynucleotides (no activity on denatured DNA or RNA) [Little 1967b]
Substrates and products in Escherichia coli: double-stranded DNA + H2O -> single-stranded DNA + 5'-phospho-2'-deoxynucleotides (lambda exonuclease is unable to initiate DNA digestion at nicks or gaps) [Balagurumoorthy 2008, Song 2009]
Metals and ions in Escherichia coli: Mg2+ (required) [Kerr 1972, Little 1967a]; Mg2+ (optimal concentration 5 mM) [Kerr 1972]; Mn2+ (divalent cation: Mn2+ or Mg2+ required) [Kerr 1972, Little 1967a]; Mn2+ (optimal concentration 1 mM) [Kerr 1972]
Activators (+) in Escherichia coli: dithiothreitol (required) [Kerr 1972]; KCl (stimulates at 20 mM) [Kerr 1972]
Inhibitors (-) in Escherichia coli: KCl (31% inhibition at 50 mM) [Little 1967a]; NaCl (82% inhibition at 50 mM) [Little 1967a]; p-chloromercuribenzoate [Little 1967a]; high pressure (hydrostatic pressure controles activity) [Rudd 1997]
KM in Escherichia coli: 0.0000018 mM for DNA (5'-OH blunt end double-stranded DNA) [Mitsis 1999]
kcat in Escherichia coli: 6 s-1 for Double-stranded DNA (at 20°C and pH 7.5) [Cassuto 1971]; 11.7 s-1 for Double-stranded DNA (at 37°C and pH 7.5) [Cassuto 1971]
Source tissue in Escherichia coli: commercial preparation [Balagurumoorthy 2008, Song 2009]
Subunits in Escherichia coli: dimer (alpha,beta, 1 * 24000 + 1 * 28000, exonuclease and beta protein as subunits, SDS-PAGE at the presence of urea) [Carter 1971]; trimer (crystal structure) [Kovall 1998]
Molecular weight in Escherichia coli: 24000 Da (gene sequence) [Mitsis 1999]; 24000 Da (gel fitration, SDS-PAGE) [Carter 1971]; 28000 Da (alpha,beta, 1 * 24000 + 1 * 28000, exonuclease and beta protein as subunits, SDS-PAGE at the presence of urea) [Carter 1971]; 28000 Da [Balagurumoorthy 2008, Song 2009]
pH optimum in Escherichia coli: 9.2-9.5 [Little 1967a]
pH range in Escherichia coli: 7-10.2 (pH 7.0: 16%, 8.0: 35%, pH 10.0: 35%, 10.2: 8% of maximal activity) [Little 1967a]; 7.5 (no activity at DNA nicks) [Carter 1971]; 9.6 (no activity at DNA nicks) [Carter 1971]
Thermal stability in Escherichia coli: 60 °C (complete inactivation after 5 min without substrate) [Little 1967a]
Stability in Escherichia coli: stability enhanced by dithiothreitol [Kerr 1972]; repeated freezing and thawing causes loss of activity [Little 1967a]
Storage in Escherichia coli: -20°C, 40% glycerol, 1mg/ml bovine serum albumin, 6 months, 0% loss of activity [Kerr 1972]; -20°C, in solution, 1 year, 10% loss of activity [Little 1967a]; 0°C, in solution, 2 months, little loss of activity [Little 1967a]
Crystal structure in Escherichia coli: by ammonium sulfate precepitation [Little 1967a]
Purification in Escherichia coli: lambda mutant T11 overexpress the enzyme [Little 1981]; multiple mutant phage strain SG5519 as source of the enzyme [Little 1981]; partial [Kerr 1972]; subfractions upon gradient chromatography: IVa, IVb, phage-lambda induced enzyme [Little 1967a]; to homogeneity [Little 1967a]
Application in Escherichia coli: analysis (use as reagent restriction mapping and substrate preparation) [Pierce 1993, Little 1981]; analysis (for studies of genetic recombination) [Little 1981, Radding 1970, Radding 1967]; analysis (use as reagent for determination of secondary structures at DNA termini) [Little 1981]; analysis (a novel method for real-time monitoring of the activity and kinetics of T4 polynucleotide kinase (PNK) by use of a singly fluorophore-labeled DNA-hairpin smart probe (SP) coupled with lambda exonuclease (lambda exo) cleavage.) [Song 2009]
Names used in Escherichia coli: lambda exonuclease [Balagurumoorthy 2008, Song 2009]; lambda exo [Song 2009]

Protein in Oryctolagus cuniculus: studied in [Lindahl 1971]
Natural substrates and products in Oryctolagus cuniculus: double-stranded DNA + H2O -> single-stranded DNA + 5'-phospho-2'-deoxynucleotides [Lindahl 1971]
Substrates and products in Oryctolagus cuniculus: double-stranded DNA + H2O -> single-stranded DNA + 5'-phospho-2'-deoxynucleotides (no activity on denatured DNA or RNA) [Lindahl 1971]; double-stranded DNA + H2O -> single-stranded DNA + 5'-phospho-2'-deoxynucleotides (degrades double-stranded native DNA) [Lindahl 1971]
Metals and ions in Oryctolagus cuniculus: Mg2+ (required) [Lindahl 1971]; Mn2+ (divalent cation: Mn2+ or Mg2+ required) [Lindahl 1971]
Activators (+) in Oryctolagus cuniculus: 2-mercaptoethanol [Lindahl 1971]
Inhibitors (-) in Oryctolagus cuniculus: KCl [Lindahl 1971]; NaCl [Lindahl 1971]; p-chloromercuribenzoate [Lindahl 1971]
Localisation in Oryctolagus cuniculus: nucleus [Lindahl 1971]
Source tissue in Oryctolagus cuniculus: lung [Lindahl 1971]
Molecular weight in Oryctolagus cuniculus: 42000 Da (sedimentation, gel filtration) [Lindahl 1971]
pH optimum in Oryctolagus cuniculus: 8-8.5 [Lindahl 1971]
Purification in Oryctolagus cuniculus: partial [Lindahl 1971]

Protein in Escherichia phage T7: studied in [Kerr 1972]
Natural substrates and products in Escherichia phage T7: double-stranded DNA + H2O -> single-stranded DNA + 5'-phospho-2'-deoxynucleotides [Kerr 1972]
Substrates and products in Escherichia phage T7: double-stranded DNA + H2O -> single-stranded DNA + 5'-phospho-2'-deoxynucleotides (degradation also at single-stranded breaks within DNA-duplex) [Kerr 1972]; double-stranded DNA + H2O -> single-stranded DNA + 5'-phospho-2'-deoxynucleotides (degrades double-stranded native DNA) [Kerr 1972]
Metals and ions in Escherichia phage T7: Mg2+ (required) [Kerr 1972]; Mg2+ (optimal concentration 5 mM) [Kerr 1972]; Mn2+ (divalent cation: Mn2+ or Mg2+ required) [Kerr 1972]; Mn2+ (optimal concentration 1 mM) [Kerr 1972]
Activators (+) in Escherichia phage T7: dithiothreitol (required) [Kerr 1972]; KCl (stimulates at 20 mM) [Kerr 1972]
Stability in Escherichia phage T7: stability enhanced by dithiothreitol [Kerr 1972]
Storage in Escherichia phage T7: -20°C, 40% glycerol, 1mg/ml bovine serum albumin, 6 months, 0% loss of activity [Kerr 1972]
Purification in Escherichia phage T7: partial [Kerr 1972]

Protein in Saccharomyces cerevisiae: yeast [Dolberg 1991]
Natural substrates and products in Saccharomyces cerevisiae: double-stranded DNA + H2O -> single-stranded DNA + 5'-phospho-2'-deoxynucleotides [Dolberg 1991]
Substrates and products in Saccharomyces cerevisiae: double-stranded DNA + H2O -> single-stranded DNA + 5'-phospho-2'-deoxynucleotides (activity depends on lenght of double-stranded DNA) [Dolberg 1991]; double-stranded DNA + H2O -> single-stranded DNA + 5'-phospho-2'-deoxynucleotides (high processivity) [Dolberg 1991]; double-stranded DNA + H2O -> single-stranded DNA + 5'-phospho-2'-deoxynucleotides (degrades double-stranded native DNA) [Dolberg 1991]; single-stranded DNA + H2O -> 5'-phosphomononucleotides (degrades ssDNA at higher enzyme concentrations) [Dolberg 1991]
Metals and ions in Saccharomyces cerevisiae: Mg2+ (required) [Dolberg 1991]
Activators (+) in Saccharomyces cerevisiae: NaCl (82% stimulation up to 70 mM) [Dolberg 1991]
Inhibitors (-) in Saccharomyces cerevisiae: NaCl (inhibition at concentrations over 70 mM) [Dolberg 1991]
Molecular weight in Saccharomyces cerevisiae: 70000 Da (gel fitration, SDS-PAGE) [Dolberg 1991]
pH optimum in Saccharomyces cerevisiae: 7.7 [Dolberg 1991]
Purification in Saccharomyces cerevisiae: partial [Dolberg 1991]

References:
[Pierce 1993] Pierce, J.R.; Nazimiec, M.; Tang, M.s. Comparison of sequence preference of tomaymycin- and anthramycin-DNA bonding by exonuclease III and lambda exonuclease digestion and UvrABC nuclease incision analysis (1993), Biochemistry, 32, 7069-7078.
[Lehman 1971] Lehman, I.R. Bacterial deoxyribonucleases (1971), The Enzymes, 3rd Ed. (Boyer, P. D. , ed. ), 4, 251-270.
[Mitsis 1999] Mitsis, P.G.; Kwagh, J.G. Characterization of the interaction of lambda exonuclease with the ends of DNA (1999), Nucleic Acids Res., 27, 3057-3063.
[Little 1981] Little, J.W. Lambda exonuclease (1981), Gene Amplif. Anal., 2, 135-145.
[Kerr 1972] Kerr, C.; Sadowski, P.D. Gene 6 exonuclease of bacteriophage T7. I. Purification and properties of the enzyme (1972), J. Biol. Chem., 247, 305-310.
[Lindahl 1971] Lindahl, T. An exonuclease specific for double-stranded DNA: deoxyribonuclease from rabbit tissues (1971), Methods Enzymol., 21, 148-153.
[Sriprakash 1975] Sriprakash, K.S.; Lundh, N.; Huh, M.M.O.; Radding, C.M. The specificity of lambda exonuclease. Interactions with single-atranded DNA (1975), J. Biol. Chem., 250, 5438-5445.
[Cassuto 1971] Cassuto, E.; Radding, C.M. Mechanism for the action of lambda exonuclease in genetic recombination (1971), Nature New Biol., 229, 13-16.
[Radding 1970] Radding, C.M. The role of exonuclease and beta protein of bacteriophage lambda in genetic recombination. I. Effects of red mutants on protein structure (1970), J. Mol. Biol., 52, 491-499.
[Little 1967a] Little, J.W.; Lehman, I.R.; Kaiser, A.D. An exonuclease induced by bacteriophage lambda. I. Preparation of the crystalline enzyme (1967), J. Biol. Chem., 242, 672-678.
[Little 1967b] Little, J.W. An exonuclease induced by bacteriophage lambda. II. Nature of the enzymatic reaction (1967), J. Biol. Chem., 242, 679-686.
[Radding 1967] Radding, C.M.; Szpirer, J.; Thomas, R. The structural gene for lambda exonuclease (1967), Proc. Natl. Acad. Sci. USA, 57, 277-283.
[Carter 1971] Carter, D.M.; Radding, C.M. The role of exonuclease and beta protein of phage lambda in genetic recombination. II. Substrate specificity and the mode of action of lambda exonuclease (1971), J. Biol. Chem., 246, 2502-2512.
[Dolberg 1991] Dolberg, M.; Baur, C.P.; Knippers, R. Purification and characterization of a novel 5' exodeoxyribonuclease from the yeast Saccharomyces cerevisiae (1991), Eur. J. Biochem., 198, 783-787.
[Rudd 1997] Rudd, E.A. Reversible inhibition of lambda exonuclease with high pressure (1997), Biochem. Biophys. Res. Commun., 230, 140-142.
[Kovall 1998] Kovall, R.A.; Matthews, B.W. Structural, functional, and evolutionary relationships between lambda-exonuclease and the type II restriction endonucleases (1998), Proc. Natl. Acad. Sci. USA, 95, 7893-7897.
[Kim 2007] Kim, S.; Blainey, P.C.; Schroeder, C.M.; Xie, X.S. Multiplexed single-molecule assay for enzymatic activity on flow-stretched DNA (2007), Nat. Methods, 4, 397-399.
[Balagurumoorthy 2008] Balagurumoorthy, P.; Adelstein, S.J.; Kassis, A.I. Method to eliminate linear DNA from mixture containing nicked circular, supercoiled, and linear plasmid DNA (2008), Anal. Biochem., 381, 172-174.
[Song 2009] Song, C.; Zhao, M. Real-time monitoring of the activity and kinetics of T4 polynucleotide kinase by a singly labeled DNA-hairpin smart probe coupled with lambda exonuclease cleavage (2009), Anal. Chem., 81, 1383-1388.
[Kang 2010] Kang, S.H.; Lee, S.; Yeung, E.S. Digestion of individual DNA molecules by lambda-exonuclease at liquid-solid interface (2010), Analyst, 135, 1759-1764.
[Zhang 2011] Zhang, J.; McCabe, K.A.; Bell, C.E. Crystal structures of lambda exonuclease in complex with DNA suggest an electrostatic ratchet mechanism for processivity (2011), Proc. Natl. Acad. Sci. USA, 108, 11872-11877.
[Yuan 2014] Yuan, Z.; Zhou, Y.; Gao, S.; Cheng, Y.; Li, Z. Homogeneous and sensitive detection of microRNA with ligase chain reaction and lambda exonuclease-assisted cationic conjugated polymer biosensing (2014), ACS Appl. Mater. Interfaces, 6, 6181-6185.
[Oliver-Calixte 2014] Oliver-Calixte, N.J.; Uba, F.I.; Battle, K.N.; Weerakoon-Ratnayake, K.M.; Soper, S.A. Immobilization of lambda exonuclease onto polymer micropillar arrays for the solid-phase digestion of dsDNAs (2014), Anal. Chem., 86, 4447-4454.
[Cui 2018] Cui, L.; Li, Y.; Lu, M.; Tang, B.; Zhang, C.Y. An ultrasensitive electrochemical biosensor for polynucleotide kinase assay based on gold nanoparticle-mediated lambda exonuclease cleavage-induced signal amplification (2018), Biosens. Bioelectron., 99, 1-7 .
[Wu 2015] Wu, T.; Xiao, X.; Gu, F.; Zhao, M. Sensitive discrimination of stable mismatched base pairs by an abasic site modified fluorescent probe and lambda exonuclease (2015), Chem. Commun. (Camb.), 51, 17402-17405 .
[Foulk 2015] Foulk, M.; Urban, J.; Casella, C.; Gerbi, S. Characterizing and controlling intrinsic biases of lambda exonuclease in nascent strand sequencing reveals phasing between nucleosomes and G-quadruplex motifs around a subset of human replication origins (2015), Genome Res., 25, 725-735 .